# Milrinone
KEGG drug group DG00229

## Class
* Cardiovascular agent
* DG01703  Cardiotonic
* DG01757  Amrinone type cardiotonic
* DG01507  Phosphodiesterase III inhibitor
* DG01757  Amrinone type cardiotonic
* Metabolizing enzyme substrate
* DG02924  UGT substrate

## Members
* D00417  Milrinone (JAN/USP/INN)  <JP>
* D02085  Milrinone lactate  <US>

## Comment
* ATC code: C01CE02
